Caption: Ecological cooccurrence network of the significant interactions between Pseudonocardiaceae and Collembola taxa as well as other bacterial taxa (A). Positively and negatively interacting taxa are connected by green and red lines, respectively. The size of the circle is proportional to the average relative abundances in total bacterial or eukaryotic reads derived from amplicon sequencing, numbered near the circle. The integrated geosmin biosynthesis pathway in the pivotal Actinobacteria bin (B). The metabolic pathway and associated key enzymes as well as relative gene frequencies are detected in the whole-gene sequences of the pivotal bin (regarding the functions of Actinobacteria) regenerated from shotgun metagenomics from 10 samples in the tomb. The percentage in the parentheses near the line is the relative frequency of the gene-encoding enzyme in the pivotal bin. Note: The asterisk indicates that the relative gene frequency is lower than the detection line. DOXP, 1-deoxy-d-xylulose 5-phosphate; MEP, 2-C-methyl-d-erythritol 4-phosphate; TCA, tricarboxylic acid. Comparison of the relative frequency of CAZymes encoding genes between Actinobacteria and other bacterial taxa detected in the shotgun metagenomics of 10 tomb samples (C). Gene clusters coding for the biosyntheses of several representative antimicrobial substances in the pivotal Actinobacteria bin (D). Herein, Scaff0023184 is the gene cluster coding for okaramine D and neopolyoxin C; Scaff0069158 is for thienamycin; Scaff0018839 is for showdomycin; Scaff0013190 is for okaramine D and neopolyoxin C; Scaff0015671 is for aurachin RE; Scaff0034189 is for xenematide; Scaff0078964 is for naphtocyclinone; Scaff0103309 is for strobilurin, curacomycin, and promysalin; and Scaff0104589 is for curacomycin, bicornutin A1, bicornutin A2, and okaramine D.
Paper: Multikingdom interactions govern the microbiome in subterranean cultural heritage sites. Wenjing Liu, et al. Proc Natl Acad Sci U S A. 2022 Apr 12;119(15):e2121141119. PMC9169738, F3
Pathway figure: Multikingdom interactions govern the microbiome in subterranean cultural heritage sites
